Regulon: Glycine regulon
Species: Bacillus halodurans C-125
Database: RegPrecise 3
Biological process: Glycine metabolism
Effector: Glycine
Regulator family: RF00504
Regulog: Glycine - Bacillales
Regulator type: RNA regulatory element
Size: 3 genes in 1 operons
Method: comparative genomics reconstruction; positions are relative to the first gene's start codon

Regulated operons:
Operon gcvT-gcvP1-gcvP2
  Element: GATGAAAGCAAGGGG... at -417 (score 62.4); TCGACGCAGCTCTGG... at -327 (score 43.1)
  gcvT (BH2816): Aminomethyltransferase (glycine cleavage system T protein) (EC 2.1.2.10)
  gcvP1 (BH2815): Glycine dehydrogenase [decarboxylating] (glycine cleavage system P1 protein) (EC 1.4.4.2)
  gcvP2 (BH2814): Glycine dehydrogenase [decarboxylating] (glycine cleavage system P2 protein) (EC 1.4.4.2)
